Organism: Homo sapiens
Category: Metabolite Pathway / Signaling

Description:
Tumor suppressor p53 is a transcription factor involved in the regulation of many key cell functions such as the cell cycle, DNA repair, apoptosis, senescence, and angiogenesis. The pathway is a key determinant on whether a cell dies under stress conditions. Activation of p53 can induce senescence and cell cycle arrest under the conditions of excessive stress and damaged DNA. The binding of p53 to specific DNA elements initiates the transcription of a wide array of genes. The p53 protein is maintained in lower concentrations by its strict regulators, MDM2 and MDM4. These regulators degrade p53 in high concentrations. DNA damage activates the ATM and ATR kinases which in turn activate CHK-2 and CHK-1, respectively. These kinases modify specific residues on p53 to activate the protein. The p53 protein then translocates to the nucleus for its role as a transcription factor.

Proteins:
Serine/threonine-protein kinase Chk2 (CHEK2, O96017); Cellular tumor antigen p53 (TP53, P04637); Serine/threonine-protein kinase Chk1 (CHEK1, O14757); E3 ubiquitin-protein ligase Mdm2 (MDM2, Q00987); Caspase-8 (CASP8, Q14790); Apoptosis regulator BAX (BAX, Q07812); Bcl-2 homologous antagonist/killer (BAK1, Q16611); Tumor necrosis factor receptor superfamily member 6 (FAS, P25445); FAS-associated death domain protein (FADD, Q13158); Metalloreductase STEAP3 (STEAP3, Q658P3); DNA damage-binding protein 2 (DDB2, Q92466); Cyclin-dependent kinase inhibitor 1 (CDKN1A, P38936); Caspase-9 (CASP9, P55211); Cytochrome c (CYCS, P99999); Serine-protein kinase ATM (ATM, Q13315); Serine/threonine-protein kinase ATR (ATR, Q13535); Apoptotic protease-activating factor 1 (APAF1, O14727)

Compounds and other labels in the diagram:
Apoptosis; Cell cycle; Deoxyadenosine triphosphate; Protein; Transcription factor; Translocates

References:
PMID 8589678, PMID 8665503, PMID 9199932, PMID 11470508, PMID 9427750, PMID 10597277, PMID 9278511, PMID 9382850, PMID 10717241, PMID 4006916, PMID 2946935, PMID 3894933, PMID 11351297, PMID 11087894, PMID 9450543, PMID 9931493, PMID 8681376

Pathway: p53 signaling (SMP0649994)